Organism: Escherichia coli K-12

Reactions catalysed:
D-Tagatofuranose 1,6-bisphosphate => Dihydroxyacetone phosphate + D-Glyceraldehyde 3-phosphate

Subunits:
D-tagatose-1,6-bisphosphate aldolase subunit kbaY (kbaY, UniProt P0AB74), EC 4.1.2.40. Involved in catalytic activity. Catalytic subunit of the tagatose-1,6-bisphosphate aldolase kbaYZ, which catalyzes the reversible aldol condensation of dihydroxyacetone phosphate (DHAP or glycerone-phosphate) with glyceraldehyde 3-phosphate (G3P) to produce tagatose 1,6- bisphosphate (TBP). Requires kbaZ subunit for full activity and stability.
D-tagatose-1,6-bisphosphate aldolase subunit kbaZ (kbaZ, UniProt P0C8K0). Involved in catalytic activity. Component of the tagatose-1,6-bisphosphate aldolase kbaYZ that is required for full activity and stability of the Y subunit. Could have a chaperone-like function for the proper and stable folding of kbaY. When expressed alone, kbaZ does not show any aldolase activity.

Enzyme or complex: tagatose-1,6-bisphosphate aldolase 1